Target: ERI2
Organism: Homo sapiens
Identifier: A8K979
Protein name: ERI1 exoribonuclease 2

Regulation collected from pathway and interaction resources:
FOXP3 (Forkhead box protein P3) regulates transcription of ERI2 [HTRIdb; PMID 20554955]

Intercellular roles and location: intracellular